iEcE24377_1341: Murein Biosynthesis
Organism: Escherichia coli O139:H28 str. E24377A
15 reactions and 10 genes.

reaction | equation | compartment | EC | gene rule | PMID
MPTG: Murein polymerizing transglycosylase | 2 Undecaprenyl-diphospho-N-acetylmuramoyl-(N-acetylglucosamine)-L-ala-D-glu-meso-2,6-diaminopimeloyl-D-ala-D-ala [cytosol] => 2 H+ [cytosol] + Two linked disacharide pentapeptide murein units (uncrosslinked, middle of chain) [periplasm] + 2 Undecaprenyl diphosphate [cytosol] | several | - | (mrcA [EcE24377A_3867] and mviN [EcE24377A_1192]) or (mrcB [EcE24377A_0153] and mviN [EcE24377A_1192]) or (mviN [EcE24377A_1192] and pbpC [EcE24377A_2803]) | -
MCTP1App: Murein crosslinking transpeptidase 1A:(A2pm->D-ala) (periplasm) | Two linked disacharide pentapeptide murein units (uncrosslinked, middle of chain) => D-Alanine + Two disacharide linked murein units, pentapeptide crosslinked tetrapeptide (A2pm->D-ala) (middle of chain) | periplasm | - | ftsI [EcE24377A_0086] or mrdA [EcE24377A_0661] or mrcB [EcE24377A_0153] or mrcA [EcE24377A_3867] | -
MDDCP1pp: Murein D,D-carboxypeptidase (murein5px4p) (periplasm) | H2O + Two disacharide linked murein units, pentapeptide crosslinked tetrapeptide (A2pm->D-ala) (middle of chain) => D-Alanine + Two disacharide linked murein units, tetrapeptide corsslinked tetrapeptide (A2pm->D-ala) (middle of chain) | periplasm | 3.4.16.4 | dacA [EcE24377A_0657] or dacB [EcE24377A_3667] or dacC [EcE24377A_0910] or dacD [EcE24377A_2301] | -
MLDCP1App: Murein L,D-carboxypeptidase (murein5px4p) (periplasm) | H2O + Two disacharide linked murein units, pentapeptide crosslinked tetrapeptide (A2pm->D-ala) (middle of chain) => D-Alanyl-D-alanine + Two disacharide linked murein units, tripeptide crosslinked tetrapeptide (A2pm->D-ala) (middle of chain) | periplasm | 3.4.17.13 | - | -
MCTP1Bpp: Murein crosslinking transpeptidase 1B:(A2pm->A2pm) (periplasm) | Two linked disacharide pentapeptide murein units (uncrosslinked, middle of chain) => D-Alanyl-D-alanine + Two disacharide linked murein units, pentapeptide corsslinked tripeptide (A2pm->A2pm) (middle of chain) | periplasm | - | mrcB [EcE24377A_0153] or mrcA [EcE24377A_3867] | -
MLDCP3App: Murein L,D-carboxypeptidase (murein5px3p) (periplasm) | H2O + Two disacharide linked murein units, pentapeptide corsslinked tripeptide (A2pm->A2pm) (middle of chain) => D-Alanyl-D-alanine + Two disacharide linked murein units, tripeptide crosslinked tripeptide (A2pm->A2pm) (middle of chain) | periplasm | 3.4.17.13 | - | -
MDDCP3pp: Murein D,D-carboxypeptidase (murein5p5p) (periplasm) | H2O + Two linked disacharide pentapeptide murein units (uncrosslinked, middle of chain) => D-Alanine + Two linked disacharide pentapeptide and tetrapeptide murein units (uncrosslinked, middle of chain) | periplasm | 3.4.16.4 | dacA [EcE24377A_0657] or dacB [EcE24377A_3667] or dacC [EcE24377A_0910] or dacD [EcE24377A_2301] | -
MDDCP4pp: Murein D,D-carboxypeptidase (murein5p4p) (periplasm) | H2O + Two linked disacharide pentapeptide and tetrapeptide murein units (uncrosslinked, middle of chain) => D-Alanine + Two linked disacharide tetrapeptide murein units (uncrosslinked, middle of chain) | periplasm | 3.4.16.4 | dacA [EcE24377A_0657] or dacB [EcE24377A_3667] or dacC [EcE24377A_0910] or dacD [EcE24377A_2301] | -
MLDCP1Bpp: Murein L,D-carboxypeptidase (murein4p4p) (periplasm) | H2O + Two linked disacharide tetrapeptide murein units (uncrosslinked, middle of chain) => D-Alanine + Two linked disacharide tetrapeptide and tripeptide murein units (uncrosslinked, middle of chain) | periplasm | 3.4.17.13 | - | -
MLDCP2Bpp: Murein L,D-carboxypeptidase (murein4p3p) (periplasm) | H2O + Two linked disacharide tetrapeptide and tripeptide murein units (uncrosslinked, middle of chain) => D-Alanine + Two linked disacharide tripeptide murein units (uncrosslinked, middle of chain) | periplasm | 3.4.17.13 | - | -
MLDCP2App: Murein L,D-carboxypeptidase (murein5p5p) (periplasm) | H2O + Two linked disacharide pentapeptide murein units (uncrosslinked, middle of chain) => D-Alanyl-D-alanine + Two linked disacharide pentapeptide and tripeptide murein units (uncrosslinked, middle of chain) | periplasm | 3.4.17.13 | - | -
MDDCP5pp: Murein D,D-carboxypeptidase (murein5p3p) (periplasm) | H2O + Two linked disacharide pentapeptide and tripeptide murein units (uncrosslinked, middle of chain) => D-Alanine + Two linked disacharide tetrapeptide and tripeptide murein units (uncrosslinked, middle of chain) | periplasm | 3.4.16.4 | dacA [EcE24377A_0657] or dacB [EcE24377A_3667] or dacC [EcE24377A_0910] or dacD [EcE24377A_2301] | -
MPTG2: Murein polymerizing transglycosylase 2 (three linked units) | Two linked disacharide pentapeptide murein units (uncrosslinked, middle of chain) [periplasm] + Undecaprenyl-diphospho-N-acetylmuramoyl-(N-acetylglucosamine)-L-ala-D-glu-meso-2,6-diaminopimeloyl-D-ala-D-ala [cytosol] => H+ [cytosol] + Three linked disacharide pentapeptide murein units (uncrosslinked, middle of chain) [periplasm] + Undecaprenyl diphosphate [cytosol] | several | - | (mrcA [EcE24377A_3867] and mviN [EcE24377A_1192]) or (mrcB [EcE24377A_0153] and mviN [EcE24377A_1192]) or (mviN [EcE24377A_1192] and pbpC [EcE24377A_2803]) | -
MCTP2App: Murein crosslinking transpeptidase 1A:(A2pm->D-ala) (periplasm) | Three linked disacharide pentapeptide murein units (uncrosslinked, middle of chain) => 2 D-Alanine + Three disacharide linked murein units (pentapeptide crosslinked tetrapeptide (A2pm->D-ala) tetrapeptide corsslinked tetrapeptide (A2pm->D-ala)) (middle of chain) | periplasm | - | ftsI [EcE24377A_0086] or mrdA [EcE24377A_0661] or mrcA [EcE24377A_3867] or mrcB [EcE24377A_0153] | -
MDDCP2pp: Murein D,D-carboxypeptidase (murein5px4px4p) (periplasm) | H2O + Three disacharide linked murein units (pentapeptide crosslinked tetrapeptide (A2pm->D-ala) tetrapeptide corsslinked tetrapeptide (A2pm->D-ala)) (middle of chain) => D-Alanine + Three disacharide linked murein units (tetrapeptide crosslinked tetrapeptide (A2pm->D-ala) & tetrapeptide corsslinked tetrapeptide (A2pm->D-ala)) (middle of chain) | periplasm | 3.4.16.4 | dacA [EcE24377A_0657] or dacB [EcE24377A_3667] or dacC [EcE24377A_0910] or dacD [EcE24377A_2301] | -

Genes: ftsI, mrdA, mrcB, mrcA, dacA, dacB, dacC, dacD, mviN, pbpC